# Putative DNA utilization protein HofM (hofM, b3395, UniProt P45753)

Organism: Escherichia coli K-12 MG1655
General function: carbon utilization
Specific function: Required for the use of extracellular DNA as a nutrient.

## Gene Ontology
Function: carbon utilization